EC 2.4.1.152: 4-galactosyl-N-acetylglucosaminide 3-alpha-L-fucosyltransferase (BRENDA) (part 3 of 6)

Substrates and products (continued):
- GDP-L-fucose + NeuAcalpha(2,3)Galbeta(1,4)GlcNAc -> GDP + NeuAcalpha(2,3)Galbeta(1,4)(Fucalpha(1,3))GlcNAc (147% of the activity with Galbeta(1,4)GlcNAc); Homo sapiens [Johnson 1985]
- GDP-L-fucose + NeuAcalpha(2,3)Galbeta(1,4)GlcNAcbeta(1,2)Manalpha(1,6)Manbeta(1,4)GlcNAc -> GDP + NeuAcalpha(2,3)Galbeta(1,4)(Fucalpha(1,3))GlcNAcbeta(1,2)Manalpha(1,6)Manbeta(1,4)GlcNAc; Homo sapiens [Easton 1993]
- GDP-L-fucose + sialyl-alpha-2,3-LacNAc-O-(CH2)3-N-dansyl -> GDP + Galbeta(1-4)-[Fucalpha(1-3)]GlcNAc-O-(CH2)3-N-dansyl; Homo sapiens [Maeda 2008]
- GDP-L-fucose + sialyl-alpha-2,3-N-acetyllactosamine -> GDP + NeuNAcalpha2-3Galbeta1-4[Fucalpha1-3]GlcNAc; Rattus norvegicus [Niittymaki 2005]

Metals and ions:
- CEFT-3 does not require divalent cations, while CEFT-4 is activates by some divalent cations, with slight prefernce for Ca2+; Caenorhabditis elegans [Nguyen 2007]
- no metal cation required; Helicobacter pylori [Bai 2019]
- Ca2+ (Mn2+, Mg2+ or Ca2+ required); Rattus norvegicus [Karaivanova 1996]
- Ca2+ (activates, Km: 16 mM); Homo sapiens [Johnson 1995]
- Ca2+ (alternative divalent metal cofactor); Homo sapiens [Murray 1996]
- Co2+ (alternative divalent metal cofactor); Homo sapiens [Murray 1996]
- Mg2+ (Mn2+, Mg2+ or Ca2+ required); Rattus norvegicus [Karaivanova 1996]
- Mg2+ (activated by Mg2+); Apis mellifera [Rendic 2007b]
- Mg2+ (activates, Km: 22 mM); Homo sapiens [Johnson 1995]
- Mg2+ (alternative divalent metal cofactor); Homo sapiens [Murray 1996]
- Mg2+ (prefers Mn2+ and Mg2+ over other cations); Apis mellifera [Rendic 2007a]
- Mn2+; Schistosoma mansoni, Caenorhabditis elegans, Homo sapiens [DeBose-Boyd 1996, DeBose-Boyd 1998, Miyashiro 2005]
- Mn2+ (1.9-fold increase in activity at Mn2+ concentrations between 2.5 and 10 mM); Homo sapiens [Brito 2008]
- Mn2+ (20 mM Mn2+ are required for full activity); Homo sapiens [Kannagi 2002a]
- Mn2+ (Mn2+, Mg2+ or Ca2+ required); Rattus norvegicus [Karaivanova 1996]
- Mn2+ (activated by Mn2+); Apis mellifera [Rendic 2007b]
- Mn2+ (activates, Km: 12 mM); Homo sapiens [Johnson 1995]
- Mn2+ (acts as electrophilic catalyst in the nonenzymatic hydrolysis of GDP-fucose); Homo sapiens [Murray 1996]
- Mn2+ (at 10 mM MnCl2); Homo sapiens [Miyashiro 2004]
- Mn2+ (optimal activity at 5 mM); Homo sapiens [Foster 1991]
- Mn2+ (preferred divalent cation); Homo sapiens [Ahsen 2008]
- Mn2+ (prefers Mn2+ and Mg2+ over other cations); Apis mellifera [Rendic 2007a]
- Mn2+ (required); Homo sapiens [Prieels 1977, Kannagi 2002b]
- Mn2+ (stimulates, optimal concentration is about 20 mM); Lymnaea stagnalis [Mulder 1996]
- MnCl2 (glycosyltransferase assay with 20 mM MnCl2); Homo sapiens [Kawar 2005, Salo 2005]
- Zn2+ (at 10 mM stimulates the activity more than Mn2+); Homo sapiens [Foster 1991]
- Zn2+ (no activity); Homo sapiens [Murray 1996]

Activators (+):
- FucT-IX-MBP fusion protein is soluble but catalytically inactive. From the culture supernatant of Sf9-insect cells, which constitutively produce recombinant FucT-IX, is obtained soluble protein with an enzymatic activity of approximately 250 mU/l after three days of cultivation, the level of activity differs depending on the type of signal sequence and the position of the tag. The melittin signal sequence and N-terminal tags result in the highest enzymatic activity; Homo sapiens [Stacke 2010]
- interleukin-6 or interleukin-8 significantly induce the expression of alpha1,3/4-fucosyltransferases, the amounts of sialyl-Lewisx and 6-sulfo-sialyl-Lewisx epitopes at the periphery of high molecular-mass proteins, including MUC4, are increased; Homo sapiens [Groux-Degroote 2008]
- beta-mercaptoethanol; Homo sapiens [Sarnesto 1992]

Inhibitors (-):
- CEFT-3 acts optimally in the presence of EDTA/EGTA, indicating that cations inhibit this activity; Caenorhabditis elegans [Nguyen 2007]
- development of a high-throughput screening system for identification of FucT-VII inhibitors utilizing scintillation proximity assay with fetuin-coated beads, overview; Homo sapiens [Miyashiro 2005]
- high-throughput screening for FucTVII inhibitors, overview; Homo sapiens [Ahsen 2008]
- incubation with anti-Lex monoclonal antibody L5 leads to impaired adhesion of NT2N neurons to the surface matrix and inhibits neurite initiation; Homo sapiens [Brito 2007b]
- inhibitor synthesis and FRET-based inhibition assay analysis, overview; Homo sapiens [Maeda 2008]
- no inhibition of FucT-VII by NEM; Homo sapiens [Miyashiro 2004]
- not inhibited by EDTA; Apis mellifera [Rendic 2007b]
- 1-ethynylnaphthalene (exhibits highly potent inhibitory effects against the FUT-VI mediated sialyl Lewis X synthesis); Homo sapiens [Maeda 2008]
- 6-F-GDP-fucose (complete inhibition); Homo sapiens [Ahsen 2008]
- Cu2+; Rattus norvegicus [Karaivanova 1996]
- Cu2+ (reduced activity); Apis mellifera [Rendic 2007b]
- deoxyfuconojirimycin (modest inhibitor, causes 21% inhibition, synergism: combined with GDP at their Ki levels results in 80% inhibition, combined with GMP causes 50.4% inhibition); Homo sapiens [Murray 1996]
- diethyldicarbonate; Homo sapiens [Kannagi 2002a]
- diethyldicarbonate (IC50: 0.092. Preincubation at 23°C gives maximal inhibition, 75%, after 180 s. Preincubation at 13°C gives 55% inhibition after 3 min. Preincubation at 4°C results in only 35% inhibition); Homo sapiens [Britten 1997]
- dithionitrobenzene; Homo sapiens [Britten 1997]
- GDP (0.191 mM causes 50% inhibition in the scintillation proximity assay and 0.214 mM causes 50% inhibition in the Dowex assay); Homo sapiens [Hood 1998]
- GDP (causes 22% inhibition); Homo sapiens [Murray 1996]
- GDP (strong inhibition of FucT-VII); Homo sapiens [Miyashiro 2004]
- GDP-(1-[2-[(naphthalen-1-ylmethyl)-carbamoyl]-ethyl]-1H-[1,2,3]triazol-4-ylmethyl); Homo sapiens [Bryan 2004]
- GDP-[1-[(1,2-diphenyl-ethylcarbamoyl)-methyl]-1H-[1,2,3]triazol-4-ylmethyl]; Homo sapiens [Bryan 2004]
- GDP-[1-[3-(1,2-diphenyl-ethylcarbamoyl)-butyl]-1H-[1,2,3]triazol-4-ylmethyl]; Homo sapiens [Bryan 2004]
- GDP-[1-[3-(1,2-diphenyl-ethylcarbamoyl)-propyl]-1H-[1,2,3]triazol-4-ylmethyl]; Homo sapiens [Bryan 2004]
- GDP-[1-[4-(9,10-dioxo-9,10-dihydro-anthracen-2-ylcarbamoyl)-butyl]-1H-[1,2,3]triazol-4-ylmethyl]; Homo sapiens [Bryan 2004]
- GDP-alpha-D-glucose; Homo sapiens [Murray 1996]
- GDP-alpha-D-mannose; Homo sapiens [Murray 1996]
- GDP-choline (0.5 mM, 90% inhibition); Homo sapiens [Jezequel-Cuer 1993]
- GDP-fucose; Homo sapiens [Murray 1996]
- GDP-fucose (competitive inhibition); Homo sapiens [Ahsen 2008]
- GDP-hexanolamine; Homo sapiens [Holmes 2000]
- GMP (80% inhibition at 0.4 mM); Homo sapiens [Foster 1991]
- GMP (causes 23% inhibition); Homo sapiens [Murray 1996]
- GTP (potent inhibitor); Homo sapiens [Murray 1996]
- Inosine diphosphate (potent inhibitor); Homo sapiens [Murray 1996]
- L-fucal (modest inhibitor, causes 26% inhibition, combined with GDP causes 40% inhibition); Homo sapiens [Murray 1996]
- N-bromosuccinimide (moderate inhibition); Homo sapiens [Britten 1997]
- N-ethylmaleimide (14 mM causes 50% inhibition); Schistosoma mansoni [DeBose-Boyd 1996]
- N-ethylmaleimide (not inhibitory at 5 mM, 30 min.); Homo sapiens [Foster 1991]
- NaCl (40% inhibition at 300 mM); Homo sapiens [Foster 1991]
- NEM; Homo sapiens, Cricetulus griseus [Kannagi 2002a, Kannagi 2002b]
- NEM (50% inhibition at 0.1 mM, complete inhibition at 0.5 mM. At 37°C complete inhibition is reached after 3 min. At 23°C more than 10 min are required to reach maximal activity. No inactivation after 10 min at 4°C); Homo sapiens [Britten 1997]
- NEM (activity in HL-60 cells is essentially unaffected. The RPMI 8226 enzyme activity is significantly inhibited); Homo sapiens [Robinson 1994]
- NEM (complete inhibition of FucT-VI at 5 mM); Homo sapiens [Miyashiro 2004]
- NEM (recombinant fusion protein of protein A coupled to the catalytic domain of FucT-V, irreversible inactivation, effective protection by GDP-fucose and GDP); Homo sapiens [Holmes 1995]
- Neu5(OHAc)alpha(2-3)Galbeta(1-4)GlcNAc-beta-(3-amino)propyl; Homo sapiens [Ahsen 2008]
- Neu5Acalpha(2-3)Galbeta(1-4)6-deoxyGlcNAc-beta-methyl; Homo sapiens [Ahsen 2008]
- Neu5Acalpha(2-3)Galbeta(1-4)6-sulfoGlcNAc-beta-methyl; Homo sapiens [Ahsen 2008]
- Neu5Acalpha(2-3)Galbeta(1-4)GlcNAc-beta(1-3)LacN-(2-acetamido)ethyl; Homo sapiens [Ahsen 2008]
- Neu5Acalpha(2-3)Galbeta(1-4)GlcNAc-beta(1-6)GalNAc-(2-acetamido)ethyl; Homo sapiens [Ahsen 2008]
- Neu5Acalpha(2-3)Galbeta(1-4)GlcNAc-beta-(3-amino)propyl; Homo sapiens [Ahsen 2008]
- Neu5Acalpha(2-3)Galbeta(1-4)GlcNAc-beta-biphenyl-4-carboxylic acid propyl amide; Homo sapiens [Ahsen 2008]
- Neu5Acalpha(2-3)Galbeta(1-4)GlcNAc-beta-methyl; Homo sapiens [Ahsen 2008]
- Ni2+ (inhibits CEFT-4); Caenorhabditis elegans [Nguyen 2007]
- tunicamycin (inhibits N-glycosylation of the enzyme in recombinant COS-7 cells which leads to inactivation of rFuc-TVII); Rattus norvegicus [Niittymaki 2005]

Ki:
- 0.0002 mM for 6-F-GDP-fucose (pH 7.4, 22°C); Homo sapiens [Ahsen 2008]
- 0.000376 mM for GDP-[1-[3-(1,2-diphenyl-ethylcarbamoyl)-butyl]-1H-[1,2,3]triazol-4-ylmethyl]; Homo sapiens [Bryan 2004]
- 0.000437 mM for GDP-[1-[(1,2-diphenyl-ethylcarbamoyl)-methyl]-1H-[1,2,3]triazol-4-ylmethyl]; Homo sapiens [Bryan 2004]
- 0.000511 mM for GDP-[1-[4-(9,10-dioxo-9,10-dihydro-anthracen-2-ylcarbamoyl)-butyl]-1H-[1,2,3]triazol-4-ylmethyl]; Homo sapiens [Bryan 2004]
- 0.000901 mM for GDP-(1-[2-[(naphthalen-1-ylmethyl)-carbamoyl]-ethyl]-1H-[1,2,3]triazol-4-ylmethyl); Homo sapiens [Bryan 2004]
- 0.001069 mM for GDP-[1-[3-(1,2-diphenyl-ethylcarbamoyl)-propyl]-1H-[1,2,3]triazol-4-ylmethyl]; Homo sapiens [Bryan 2004]
- 0.0045 mM for GDP (pH 6.5, 30°C, recombinant FucT-VII); Homo sapiens [Miyashiro 2004]
- 0.0062 mM for GDP-fucose (LacNAc as substrate); Homo sapiens [Murray 1996]
- 0.029 mM for GDP; Homo sapiens [Murray 1996]
- 0.031 mM for GDP-fucose (LacNAcbeta-O-(CH2)5CO2CH3 as substrate); Homo sapiens [Murray 1996]
- 0.069 mM for Inosine diphosphate; Homo sapiens [Murray 1996]
- 0.29 mM for GDP-alpha-D-mannose; Homo sapiens [Murray 1996]
- 0.38 mM for GDP-alpha-D-glucose; Homo sapiens [Murray 1996]
- 0.7 mM for GMP; Homo sapiens [Murray 1996]
- 45 mM for deoxyfuconojirimycin; Homo sapiens [Murray 1996]
- 71 mM for L-fucal; Homo sapiens [Murray 1996]

IC50:
- 0.00064 mM for 6-F-GDP-fucose (pH 7.4, 22°C); Homo sapiens [Ahsen 2008]
- 0.0054 mM for 1-ethynylnaphthalene; Homo sapiens [Maeda 2008]
- 0.0104 mM for Neu5Acalpha(2-3)Galbeta(1-4)6-sulfoGlcNAc-beta-methyl (pH 7.4, 22°C); Homo sapiens [Ahsen 2008]
- 0.0143 mM for Neu5Acalpha(2-3)Galbeta(1-4)GlcNAc-beta-biphenyl-4-carboxylic acid propyl amide (pH 7.4, 22°C); Homo sapiens [Ahsen 2008]
- 0.0279 mM for Neu5Acalpha(2-3)Galbeta(1-4)6-deoxyGlcNAc-beta-methyl (pH 7.4, 22°C); Homo sapiens [Ahsen 2008]
- 0.0347 mM for Neu5Acalpha(2-3)Galbeta(1-4)GlcNAc-beta(1-6)GalNAc-(2-acetamido)ethyl (pH 7.4, 22°C); Homo sapiens [Ahsen 2008]
- 0.035 mM for Neu5(OHAc)alpha(2-3)Galbeta(1-4)GlcNAc-beta-(3-amino)propyl (pH 7.4, 22°C); Homo sapiens [Ahsen 2008]
- 0.0516 mM for Neu5Acalpha(2-3)Galbeta(1-4)GlcNAc-beta-methyl (pH 7.4, 22°C); Homo sapiens [Ahsen 2008]
- 0.0838 mM for Neu5Acalpha(2-3)Galbeta(1-4)GlcNAc-beta(1-3)LacN-(2-acetamido)ethyl (pH 7.4, 22°C); Homo sapiens [Ahsen 2008]
- 0.092 mM for diethyldicarbonate (IC50: 0.092 mM. Preincubation at 23°C gives maximal inhibition, 75%, after 180 s. Preincubation at 13°C gives 55% inhibition after 3 min. Preincubation at 4°C results in only 35% inhibition); Homo sapiens [Britten 1997]
- 0.227 mM for Neu5Acalpha(2-3)Galbeta(1-4)GlcNAc-beta-(3-amino)propyl (pH 7.4, 22°C); Homo sapiens [Ahsen 2008]

KM:
- 0.00012 mM for GDP-beta-L-fucose (pH 7.4, 22°C); Homo sapiens [Ahsen 2008]
- 0.00094 mM for 6-deoxy-6-N-(2-naphthalene-2-yl-acetamide)-beta-L-galactopyranos-1-yl-guanosine 5'-diphosphate disodium salt (pH 7.5, 25°C); Homo sapiens [Maeda 2008]
- 0.0016 mM for GDP-fucose (pH 6.5, 37°C); Homo sapiens [Hood 1998]
- 0.0026 mM for GDP-beta-L-fucose (recombinant wild type enzyme, at pH 4.5 and 37°C); Homo sapiens [Seelhorst 2013]
- 0.0026 mM for GDP-beta-L-fucose (wild type enzyme, in citrate/phosphate buffer, pH 4.5, at 37°C); Homo sapiens [Seelhorst 2013]
- 0.0026 mM for N-acetyllactosamine (pH 7.3, 37°C); Homo sapiens [Johnson 1995]
- 0.0047 mM for GDP-beta-L-fucose (mutant enzyme N101Q, at pH 4.5 and 37°C); Homo sapiens [Seelhorst 2013]
- 0.0047 mM for GDP-beta-L-fucose (mutant enzyme N101Q, in citrate/phosphate buffer, pH 4.5, at 37°C); Homo sapiens [Seelhorst 2013]
- 0.0055 mM for GDP-L-fucose (pH 7.5, 25°C); Homo sapiens [Maeda 2008]
- 0.0061 mM for GDP-beta-L-fucose (mutant enzyme N62Q, at pH 4.5 and 37°C); Homo sapiens [Seelhorst 2013]
- 0.0065 mM for GDP-fucose (pH 7.2, 37°C); Homo sapiens [Jezequel-Cuer 1993]
- 0.0066 mM for GDP-beta-L-fucose (mutant enzyme N62Q, in citrate/phosphate buffer, pH 4.5, at 37°C); Homo sapiens [Seelhorst 2013]
- 0.009 mM for GDP-L-fucose; Homo sapiens [Kannagi 2002b]
- 0.0156 mM for GDP-beta-L-fucose (cosubstrate: Galbeta1,4GlcNAc-O(CH2)8CO2CH3, truncated enzyme alpha-(1,3/1,4)-fucosyltransferase(1441)); Helicobacter pylori [Ma 2006]
- 0.0176 mM for GDP-beta-L-fucose (cosubstrate: Galbeta1,4GlcNAc-O(CH2)8CO2CH3, truncated enzyme alpha-(1,3/1,4)-fucosyltransferase(1428)); Helicobacter pylori [Ma 2006]
- 0.0188 mM for GDP-L-fucose (fucosyltransferase V); Homo sapiens [Vo 1998]
- 0.021 mM for GDP-beta-fucose (pH 6.5, 30°C, recombinant FucT-VII and commercial FucT-VI); Homo sapiens [Miyashiro 2004]
- 0.0233 mM for GDP-L-fucose (fucosyltransferase V mutant enzyme A349D); Homo sapiens [Vo 1998]
- 0.025 mM for GDP-fucose (LacNAcbeta-O-(CH2)5CO2CH3 as substrate); Homo sapiens [Murray 1996]
- 0.043 mM for GDP-fucose; Homo sapiens [Foster 1991, Sarnesto 1992]
- 0.0447 mM for GDP-beta-L-fucose (cosubstrate: Galbeta1,4GlcNAc-O(CH2)8CO2CH3, full-length enzyme); Helicobacter pylori [Ma 2006]
- 0.05 mM for Neu5Acalpha(2,3)-Galbeta(1,4)-6-O-sulfo-GlcNAc beta-O-C3H6-biotin (pH 7.4, 22°C); Homo sapiens [Ahsen 2008]
- 0.056 mM for GDP-beta-L-fucose (cosubstrate: Galbeta1,4GlcNAc-O(CH2)8CO2CH3, full-length enzyme); Helicobacter pylori [Ma 2006]
- 0.06 mM for GDP-fucose (LacNAc as substrate); Homo sapiens [Murray 1996]
- 0.062 mM for GDP-L-fucose (pH 7.6, 15 mM MnCl2); Homo sapiens [Prieels 1977]
- 0.075 mM for methyl beta-D-2-O-methylgalactosyl-(1-4)-2-deoxy-2-acetylamino-6-deoxy-6-formylamino-beta-D-glucopyranose; Homo sapiens [Galan 2004]
- 0.115 mM for methyl beta-D-galactosyl-(1-4)-2-deoxy-2-acetylamino-6-deoxy-6-methylsulfonylamino-beta-D-glucopyranose; Homo sapiens [Galan 2004]
- 0.12 mM for methyl beta-D-2-O-methylgalactosyl-(1-4)-6-O-methyl-N-acetyl-beta-D-glucosamine; Homo sapiens [Galan 2004]
- 0.14 mM for methyl beta-D-galactosyl-(1-4)-2-deoxy-2-acetylamino-6-deoxy-6-formylamino-beta-D-glucopyranose; Homo sapiens [Galan 2004]
- 0.17 mM for LacNAcbeta-O-(CH2)5CO2CH3; Homo sapiens [Murray 1996]
- 0.19 mM for methyl beta-D-galactosyl-(1-4)-2-deoxy-2-acetylamino-6-deoxy-6-acetylamino-beta-D-glucopyranose; Homo sapiens [Galan 2004]
- 0.2 mM for NeuAcalpha(2,3)Galbeta(1,4)GlcNAc; Homo sapiens [Johnson 1985]
- 0.22 mM for N-acetyllactosamine (mutant enzyme N101Q, at pH 4.5 and 37°C); Homo sapiens [Seelhorst 2013]
- 0.22 mM for N-acetyllactosamine (mutant enzyme N101Q, in citrate/phosphate buffer, pH 4.5, at 37°C); Homo sapiens [Seelhorst 2013]
- 0.24 mM for GDP-beta-L-fucose (mutant enzyme A128N/H129E/Y132I, at pH 7.6 and 37°C); Helicobacter pylori [Choi 2016a]
- 0.25 mM for methyl beta-D-galactosyl-(1-4)-6-O-methylsulfonyl-N-acetyl-beta-D-glucosamine; Homo sapiens [Galan 2004]
- 0.27 mM for N-acetyllactosamine (mutant enzyme N62Q, at pH 4.5 and 37°C); Homo sapiens [Seelhorst 2013]
- 0.27 mM for N-acetyllactosamine (mutant enzyme N62Q, in citrate/phosphate buffer, pH 4.5, at 37°C); Homo sapiens [Seelhorst 2013]
- 0.28 mM for GDP-beta-L-fucose (mutant enzyme A128N/H129E/S46F, at pH 7.6 and 37°C); Helicobacter pylori [Choi 2016a]
- 0.29 mM for methyl beta-D-galactosyl-(1-4)-6-O-methyl-N-acetyl-beta-D-glucosamine; Homo sapiens [Galan 2004]
- 0.3 mM for GDP-beta-L-fucose (mutant enzyme A128N/H129E/Y132I/S46F, at pH 7.6 and 37°C); Helicobacter pylori [Choi 2016a]
- 0.3 mM for lacto-N-neotetraose; Schistosoma mansoni [DeBose-Boyd 1996]
- 0.3 mM for N-acetyllactosamine (pH 6.5, 30°C, commercial FucT-VI); Homo sapiens [Miyashiro 2004]
- 0.33 mM for GDP-beta-L-fucose (wild type enzyme, at pH 7.6 and 37°C); Helicobacter pylori [Choi 2016a]
- 0.35 mM for Galbeta(1,3)GlcNAcOMe; Homo sapiens [Galan 2004]
- 0.37 mM for Galbeta1,4GlcNAc-O(CH2)8CO2CH3 (full-length enzyme); Helicobacter pylori [Ma 2006]
- 0.37 mM for GDP-beta-L-fucose (mutant enzyme A128N, at pH 7.6 and 37°C); Helicobacter pylori [Choi 2016a]
- 0.37 mM for GDP-beta-L-fucose (mutant enzyme A128N/H129E, at pH 7.6 and 37°C); Helicobacter pylori [Choi 2016a]
- 0.38 mM for alpha(2,3) bisialylated biantennary glycan (pH 7.2, 37°C); Homo sapiens [Jezequel-Cuer 1993]
- 0.39 mM for Galbeta1,4GlcNAc-O(CH2)8CO2CH3 (truncated enzyme alpha-(1,3/1,4)-fucosyltransferase(1441)); Helicobacter pylori [Ma 2006]
- 0.39 mM for methyl beta-D-2-O-methylgalactosyl-(1-4)-N-acetyl-beta-D-glucosamine; Homo sapiens [Galan 2004]
- 0.4 mM for Galbeta1-4GlcNAc; Homo sapiens [Foster 1991]
- 0.4 mM for methyl beta-D-galactosyl-(1-4)-2-deoxy-2-acetylamino-6-deoxy-6-amino-beta-D-glucopyranose; Homo sapiens [Galan 2004]
- 0.422 mM for N-acetyllactosamine (pH 7.5, 37°C); Helicobacter pylori [Bai 2019]
- 0.45 mM for methyl beta-D-galactosyl-(1->4)-2-deoxy-2-acetylamino-beta-D-glucopyranosiduronic acid methyl ester; Homo sapiens [Galan 2004]
- 0.53 mM for N-acetyl-beta-lactosamine; Homo sapiens [Sarnesto 1992]
- 0.61 mM for N-acetyllactosamine (recombinant wild type enzyme, at pH 4.5 and 37°C); Homo sapiens [Seelhorst 2013]
- 0.61 mM for N-acetyllactosamine (wild type enzyme, in citrate/phosphate buffer, pH 4.5, at 37°C); Homo sapiens [Seelhorst 2013]
- 0.65 mM for 3'-sialyl N-acetyl lactosamine (pH 7.2, 37°C); Homo sapiens [Jezequel-Cuer 1993]
- 0.7 mM for Fucalpha(1,2)Galbeta(1,4)GlcNAc; Homo sapiens [Johnson 1985]
- 0.74 mM for unsialylated biantennary glycan (pH 7.2, 37°C); Homo sapiens [Jezequel-Cuer 1993]
- 0.76 mM for lacto-N-neotetraose; Homo sapiens [Sarnesto 1992]
- 0.9 mM for NeuAcalpha(2,3)Galbeta(1,4)GlcNAc (pH 7.3, 37°C); Homo sapiens [Johnson 1995]
- 0.96 mM for NeuAcalpha2-3Galbeta1-4GlcNAc; Homo sapiens [Sarnesto 1992]
- 1 mM for Fucalpha1-2Galbeta1-4Glc; Homo sapiens [Foster 1991]
- 1.1 mM for Fucalpha(1,2)Galbeta(1,4)GlcNAc (fucosyltransferase V mutant enzyme A349D); Homo sapiens [Vo 1998]
- 1.12 mM for GDP-beta-L-fucose (at pH 7.5 and 37°C); Bacteroides fragilis [Lee 2013]
- 1.2 mM for Co2+; Homo sapiens [Murray 1996]
- 1.3 mM for Fucalpha(1,2)Galbeta(1,4)GlcNAc; Homo sapiens [Johnson 1995]
- 1.4 mM for 6-deoxy-alpha-L-galactopyranosyl-(1->2)-beta-D-galactopyranosyl-(1->3)-2-(acetylamino)-2-deoxy-beta-D-glucopyranosyl-(1->3)-beta-D-galactopyranosyl-(1->4)-beta-D-glucopyranose (pH 7.6, 15 mM MnCl2, 0.095 mM GDP-fucose); Homo sapiens [Prieels 1977]
- 1.4 mM for Galbeta(1,4)GlcNAc; Homo sapiens [Johnson 1985]
- 1.5 mM for Galbeta(1,4)GlcNAcbeta(1,3)Galbeta(1,4)Glc (pH 7.3, 37°C); Homo sapiens [Johnson 1995]
- 1.5 mM for Galbeta1,4GlcNAc-O(CH2)8CO2CH3 (full-length enzyme); Helicobacter pylori [Ma 2006]
- 1.54 mM for methyl beta-D-galactosyl-(1-4)-2-deoxy-2-acetylamino-beta-D-glucopyranosiduronic acid methyl amide; Homo sapiens [Galan 2004]
- 1.7 mM for Galbeta1,4GlcNAc-O(CH2)8CO2CH3 (truncated enzyme alpha-(1,3/1,4)-fucosyltransferase(1428)); Helicobacter pylori [Ma 2006]
- 1.7 mM for sialyl-alpha-2,3-N-acetyllactosamine (fusion protein Hsp150delta-FucTe); Homo sapiens [Salo 2005]
- 123 mM for D-lactose (mutant enzyme A128N/H129E, at pH 7.6 and 37°C); Helicobacter pylori [Choi 2016a]
- 17 mM for Gal-beta-(1->3)-[Fuc-alpha-(1->4)-])GlcNAc-beta-(1->3)-Gal-beta-(1->4)-Glc (pH 7.6, 15 mM MnCl2, 0.095 mM GDP-fucose); Homo sapiens [Prieels 1977]
- 2.6 mM for N-acetyl lactosamine (pH 7.2, 37°C); Homo sapiens [Jezequel-Cuer 1993]
- 2.9 mM for Galbeta(1,4)GlcNAc (pH 7.3, 37°C); Homo sapiens [Johnson 1995]
- 20 mM for Fucalpha(1,2)Galbeta(1,4)Glc (pH 7.6, 15 mM MnCl2, 0.095 mM GDP-fucose); Homo sapiens [Prieels 1977]
- 23 mM for Galbeta(1,4)GlcNAc (pH 7.0, 37°C); Lymnaea stagnalis [Mulder 1996]
- 232 mM for D-lactose (mutant enzyme A128N, at pH 7.6 and 37°C); Helicobacter pylori [Choi 2016a]
- 25 mM for Galbeta(1,4)Glc; Homo sapiens [Johnson 1985]
- 3.729 mM for lactose (pH 7.5, 37°C); Helicobacter pylori [Bai 2019]
- 3.9 mM for Fucalpha(1,2)Galbeta(1,4)GlcNAc (fucosyltransferase V); Homo sapiens [Vo 1998]
- 3.9 mM for NeuAcalpha(2,3)Galbeta(1,4)Glc; Homo sapiens [Johnson 1985]
- 5 mM for lacto-N-tetraose (pH 7.6, 15 mM MnCl2, 0.095 mM GDP-fucose); Homo sapiens [Prieels 1977]
- 5.3392 mM for GDP-beta-fucose (cosubstrate lactose, pH 7.5, 37°C); Helicobacter pylori [Bai 2019]
- 543 mM for D-lactose (wild type enzyme, at pH 7.6 and 37°C); Helicobacter pylori [Choi 2016a]
- 6.1 mM for Mn2+; Homo sapiens [Murray 1996]
- 6.448 mM for GDP-beta-fucose (cosubstrate N-acetyllactosamine, pH 7.5, 37°C); Helicobacter pylori [Bai 2019]
- 6.7 mM for Ca2+; Homo sapiens [Murray 1996]
- 6.7 mM for Fucalpha(1,2)Galbeta(1,4)Glc; Homo sapiens [Johnson 1985]
- 7.8 mM for alpha2,3-sialyl-N-acetyllactosamine (pH 6.5, 30°C, recombinant FucT-VII); Homo sapiens [Miyashiro 2004]
- 72 mM for D-lactose (mutant enzyme A128N/H129E/Y132I/S46F, at pH 7.6 and 37°C); Helicobacter pylori [Choi 2016a]
- 8.1 mM for Galbeta1-4Glc; Homo sapiens [Foster 1991]
- 8.6 mM for Mg2+; Homo sapiens [Murray 1996]
- 8.8 mM for LacNAc; Homo sapiens [Murray 1996]
- 81 mM for D-lactose (mutant enzyme A128N/H129E/S46F, at pH 7.6 and 37°C); Helicobacter pylori [Choi 2016a]
- 83 mM for lactose (pH 7.6, 15 mM MnCl2, 0.095 mM GDP-fucose); Homo sapiens [Prieels 1977]
- 97 mM for D-lactose (mutant enzyme A128N/H129E/Y132I, at pH 7.6 and 37°C); Helicobacter pylori [Choi 2016a]

kcat:
- 0.02 s-1 for lactose (pH 7.5, 37°C); Helicobacter pylori [Bai 2019]
- 0.042 s-1 for N-acetyllactosamine (mutant enzyme N101Q, at pH 4.5 and 37°C C); Homo sapiens [Seelhorst 2013]
- 0.043 s-1 for GDP-beta-fucose (cosubstrate lactose, pH 7.5, 37°C); Helicobacter pylori [Bai 2019]
- 0.063 s-1 for GDP-beta-L-fucose (wild type enzyme, at pH 7.6 and 37°C); Helicobacter pylori [Choi 2016a]
- 0.113 s-1 for GDP-beta-L-fucose (mutant enzyme A128N, at pH 7.6 and 37°C); Helicobacter pylori [Choi 2016a]
- 0.12 s-1 for N-acetyllactosamine (mutant enzyme N62Q, at pH 4.5 and 37°C C); Homo sapiens [Seelhorst 2013]
- 0.367 s-1 for N-acetyllactosamine (pH 7.5, 37°C); Helicobacter pylori [Bai 2019]
- 0.417 s-1 for GDP-beta-L-fucose (mutant enzyme A128N/H129E, at pH 7.6 and 37°C); Helicobacter pylori [Choi 2016a]
- 0.478 s-1 for GDP-beta-L-fucose (mutant enzyme A128N/H129E/Y132I, at pH 7.6 and 37°C); Helicobacter pylori [Choi 2016a]
- 0.617 s-1 for GDP-beta-fucose (cosubstrate N-acetyllactosamine, pH 7.5, 37°C); Helicobacter pylori [Bai 2019]
- 1.1 s-1 for Galbeta1,4GlcNAc-O(CH2)8CO2CH3 (truncated enzyme alpha-(1,3/1,4)-fucosyltransferase(1428)); Helicobacter pylori [Ma 2006]
- 1.1 s-1 for GDP-beta-L-fucose (cosubstrate: Galbeta1,4GlcNAc-O(CH2)8CO2CH3, truncated enzyme alpha-(1,3/1,4)-fucosyltransferase(1428)); Helicobacter pylori [Ma 2006]
- 1.328 s-1 for GDP-beta-L-fucose (mutant enzyme A128N/H129E/S46F, at pH 7.6 and 37°C); Helicobacter pylori [Choi 2016a]
- 1.512 s-1 for GDP-beta-L-fucose (mutant enzyme A128N/H129E/Y132I/S46F, at pH 7.6 and 37°C); Helicobacter pylori [Choi 2016a]
- 1.7 s-1 for Fucalpha(1,2)Galbeta(1,4)GlcNAc (fucosyltransferase V); Homo sapiens [Vo 1998]
- 2.25 s-1 for D-lactose (wild type enzyme, at pH 7.6 and 37°C); Helicobacter pylori [Choi 2016a]
- 2.3 s-1 for Galbeta1,4GlcNAc-O(CH2)8CO2CH3 (truncated enzyme alpha-(1,3/1,4)-fucosyltransferase(1428)); Helicobacter pylori [Ma 2006]
- 2.3 s-1 for GDP-beta-L-fucose (cosubstrate: Galbeta1,4GlcNAc-O(CH2)8CO2CH3, truncated enzyme alpha-(1,3/1,4)-fucosyltransferase(1428)); Helicobacter pylori [Ma 2006]
- 2.85 s-1 for D-lactose (mutant enzyme A128N, at pH 7.6 and 37°C); Helicobacter pylori [Choi 2016a]
- 3.6 s-1 for Fucalpha(1,2)Galbeta(1,4)GlcNAc (fucosyltransferase V mutant enzyme A349D); Homo sapiens [Vo 1998]
- 4 s-1 for D-lactose (mutant enzyme A128N/H129E/Y132I, at pH 7.6 and 37°C); Helicobacter pylori [Choi 2016a]
- 4.03 s-1 for D-lactose (mutant enzyme A128N/H129E, at pH 7.6 and 37°C); Helicobacter pylori [Choi 2016a]
- 5.62 s-1 for D-lactose (mutant enzyme A128N/H129E/S46F, at pH 7.6 and 37°C); Helicobacter pylori [Choi 2016a]
- 5.97 s-1 for D-lactose (mutant enzyme A128N/H129E/Y132I/S46F, at pH 7.6 and 37°C); Helicobacter pylori [Choi 2016a]

References:
[Foster 1991] Foster, C.S.; Gillies, D.R.B.; Glick, M.C. Purification and characterization of GDP-L-Fuc-N-acetyl-beta-D-glucosaminide alpha1,3 fucosyltransferase from human neuroblastoma cells. Unusual substrate specificities of the tumor enzyme (1991), J. Biol. Chem., 266, 3526-3531.
[Sarnesto 1992] Sarnesto, A.; Kohlin, T.; Hindsgaul, O.; Vogele, K.; Blaszczyk-Thurin, M.; Thurin, J. Purification of the beta-N-acetylglucosaminide alpha 1,3-fucosyltransferase from human serum (1992), J. Biol. Chem., 267, 2745-2752.
[Murray 1996] Murray, B.W.; Takayama, S.; Schultz, J.; Wong, C.H. Mechanism and specificity of human alpha-1,3-fucosyltransferase V (1996), Biochemistry, 35, 11183-11195.
[DeBose-Boyd 1996] DeBose-Boyd, R.A.; Nyame, A.K.; Cummings, R.D. Schistosoma mansoni: characterization of an alpha 1-3 fucosyltransferase in adult parasites (1996), Exp. Parasitol., 82, 1-10.
[DeBose-Boyd 1998] DeBose-Boyd, R.A.; Nyame, A.K.; Cummings, R.D. Molecular cloning and characterization of an alpha1,3 fucosyltransferase, CEFT-1, from Caenorhabditis elegans (1998), Glycobiology, 8, 905-917.
[Karaivanova 1996] Karaivanova, V.; Mookerjea, S.; Hunt, D.; Nagpurkar, A. Characterization and purification of fucosyltransferases from the cytosol of rat colon (1996), Int. J. Biochem. Cell Biol., 28, 165-174.
[Mulder 1996] Mulder, H.; Schachter, H.; Thomas, J.R.; Halkes, K.M.; Kamerling, J.P.; Vliegenthart, J.F. Identification of a GDP-Fuc:Gal beta 1-3GalNAc-R (Fuc to Gal) alpha 1-2 fucosyltransferase and a GDP-Fuc:Gal beta 1-4GlcNAc (Fuc to GlcNAc) alpha 1-3 fucosyltransferase in connective tissue of the snail Lymnaea stagnalis (1996), Glycoconjugate J., 13, 107-113.
[Holmes 2000] Holmes, E.H.; Yen, T.Y.; Thomas, S.; Joshi, R.; Nguyen, A.; Long, T.; Gallet, F.; Maftah, A.; Julien, R.; Macher, B.A. Human alpha1,3/4 fucosyltransferases. Characterization of highly conserved cysteine residues and N-linked glycosylation sites (2000), J. Biol. Chem., 275, 24237-24245.
[Vo 1998] Vo, L.; Lee, S.; Marcinko, M.C.; Holmes, E.H.; Macher, B.A. Human alpha1,3/4-fucosyltransferases II. A single amino acid at the COOH terminus of FucT III and V alters their kinetic properties (1998), J. Biol. Chem., 273, 25250-25255.
[Johnson 1985] Johnson, P.H.; Watkins, W.M. Sialyl compounds as acceptor substrates for human alpha-3- and alpha-3/4-L-fucosyltransferases (1985), Biochem. Soc. Trans., 13, 1119-1120.
[Prieels 1977] Prieels, J.P.; Beyers, T.; Hill, R.L. Human milk fucosyltransferase (1977), Biochem. Soc. Trans., 5, 838-839.
[Kannagi 2002a] Kannagi, R. alpha3-Fucosyltransferase-VI (FUT6) (2002), Handbook of Glycosyltransferases and Related Genes; (Taniguchi, N. ; Honk, K. ; Fukuda, M. , eds. ), , 237-245.
[Kannagi 2002b] Kannagi, R. alpha3-Fucosyltransferase-V (FUT5) (2002), Handbook of Glycosyltransferases and Related Genes; (Taniguchi, N. ; Honk, K. ; Fukuda, M. eds.), , 232-236.
[Hood 1998] Hood, C.M.; Kelly, V.A.; Bird, M.I.; Britten, C.J. Measurement of alpha(1-3)fucosyltransferase activity using scintillation proximity (1998), Anal. Biochem., 255, 8-12.
[Britten 1997] Britten, C.J.; Bird, M.I. Chemical modification of an alpha3-fucosyltransferase; definition of amino acid residues essential for enzyme activity (1997), Biochim. Biophys. Acta, 1334, 57-64.
[Johnson 1995] Johnson, P.H.; Donald, A.S.; Clarke, J.L.; Watkins, W.M. Purification, properties and possible gene assignment of an alpha 1,3-fucosyltransferase expressed in human liver (1995), Glycoconjugate J., 12, 879-893.
[Robinson 1994] Robinson, N.E.; de Vries, T.; Davis, R.E.; Stults, C.L.M.; Watson, S.R.; van den Eijnden, D.H.; Macher, B.A. Expression of fucosylated antigens and alpha1,3 fucosyltransferases in human leukemia cell lines (1994), Glycobiology, 4, 317-326.
[Holmes 1995] Holmes, E.H.; Xu, Z.; Sherwood, A.L.; Macher, B.A. Structure-function analysis of human alpha1->3fucosyltransferases. A GDP-fucose-protected, N-ethylmaleimide-sensitive site in FucT-III and FucT-V corresponds to Ser178 in FucT-IV (1995), J. Biol. Chem., 270, 8145-8151.
[Easton 1993] Easton, E.W.; Schiphorst, W.E.; van Drunen, E.; van der Schoot, C.E.; van den Eijnden, D.H. Human myeloid alpha 3-fucosyltransferase is involved in the expression of the sialyl-Lewis(x) determinant, a ligand for E- and P-selectin (1993), Blood, 81, 2978-2986.
[Jezequel-Cuer 1993] Jezequel-Cuer, M.; N'Guyen-Cong, H.; Biou, D.; Durand, G. Oligosaccharide specificity of normal human hepatocyte alpha1-3 fucosyltransferase (1993), Biochim. Biophys. Acta, 1157, 252-258.
[Galan 2004] Galan, M.C.; Dodson, C.S.; Venot, A.P.; Boons, G.J. Glycosyltransferase activity can be selectively modulated by chemical modifications of acceptor substrates (2004), Bioorg. Med. Chem. Lett., 14, 2205-2208.
[Bryan 2004] Bryan, M.C.; Lee, L.V.; Wong, C.H. High-throughput identification of fucosyltransferase inhibitors using carbohydrate microarrays (2004), Bioorg. Med. Chem. Lett., 14, 3185-3188.
[Kawar 2005] Kawar, Z.S.; Haslam, S.M.; Morris, H.R.; Dell, A.; Cummings, R.D. Novel poly-GalNAcbeta1-4GlcNAc (LacdiNAc) and fucosylated poly-LacdiNAc N-glycans from mammalian cells expressing beta1,4-N-acetylgalactosaminyltransferase and alpha1,3-fucosyltransferase (2005), J. Biol. Chem., 280, 12810-12819.
[Miyashiro 2005] Miyashiro, M.; Furuya, S.; Sugita, T. A high-throughput screening system for alpha1-3 fucosyltransferase-VII inhibitor utilizing scintillation proximity assay (2005), Anal. Biochem., 338, 168-170.
[Niittymaki 2005] Niittymaki, J.; Mattila, P.; Renkonen, R. Cloning and expression of rat fucosyltransferase VII at sites of inflammation (2005), Apmis, 113, 613-620.
[Miyashiro 2004] Miyashiro, M.; Furuya, S.; Sugita, T. Development of a sensitive separation and quantification method for sialyl Lewis X and Lewis X involving anion-exchange chromatography: biochemical characterization of alpha1-3 fucosyltransferase-VII (2004), J. Biochem., 136, 723-731.
[Rendic 2007a] Rendic, D.; Klaudiny, J.; Stemmer, U.; Schmidt, J.; Paschinger, K.; Wilson, I.B. Towards abolition of immunogenic structures in insect cells: characterization of a honey-bee (Apis mellifera) multi-gene family reveals both an allergy-related core alpha1,3-fucosyltransferase and the first insect Lewis-histo-blood-group-related antigen-s [erratum: Biochem. J., 402; 603 (2007)] (2007), Biochem. J., 402, 105-115.
[Rendic 2007b] Rendic, D.; Klaudiny, J.; Stemmer, U.; Schmidt, J.; Paschinger, K.; Wilson, I.B. Towards abolition of immunogenic structures in insect cells: characterization of a honey-bee (Apis mellifera) multi-gene family reveals both an allergy-related core alpha1,3-fucosyltransferase and the first insect Lewis-histo-blood-group-related antigen-synthesizing enzyme (2007), Biochem. J., 402, 603.
[Salo 2005] Salo, H.; Sievi, E.; Suntio, T.; Mecklin, M.; Mattila, P.; Renkonen, R.; Makarow, M. Co-expression of two mammalian glycosyltransferases in the yeast cell wall allows synthesis of sLex (2005), FEMS Yeast Res., 5, 341-350.
[Ma 2006] Ma, B.; Audette, G.F.; Lin, S.; Palcic, M.M.; Hazes, B.; Taylor, D.E. Purification, kinetic characterization, and mapping of the minimal catalytic domain and the key polar goups of Helicobacter pylori alpha-(1,3/1,4)-fucosyltransferases (2006), J. Biol. Chem., 281, 6385-6394.
[Nguyen 2007] Nguyen, K.; van Die, I.; Grundahl, K.M.; Kawar, Z.S.; Cummings, R.D. Molecular cloning and characterization of the Caenorhabditis elegans alpha1,3-fucosyltransferase family (2007), Glycobiology, 17, 586-599.
[Brito 2007b] Brito, C.; Escrevente, C.; Reis, C.A.; Lee, V.M.; Trojanowski, J.Q.; Costa, J. Increased levels of fucosyltransferase IX and carbohydrate Lewis(x) adhesion determinant in human NT2N neurons (2007), J. Neurosci. Res., 85, 1260-1270.
[Ahsen 2008] Ahsen, O.; Voigtmann, U.; Klotz, M.; Nifantiev, N.; Schottelius, A.; Ernst, A.; Mueller-Tiemann, B.; Parczyk, K. A miniaturized high-throughput screening assay for fucosyltransferase VII (2008), Anal. Biochem., 372, 96-105.
[Groux-Degroote 2008] Groux-Degroote, S.; Krzewinski-Recchi, M.A.; Cazet, A.; Vincent, A.; Lehoux, S.; Lafitte, J.J.; Van Seuningen, I.; Delannoy, P. IL-6 and IL-8 increase the expression of glycosyltransferases and sulfotransferases involved in the biosynthesis of sialylated and/or sulfated Lewisx epitopes in the human bronchial mucosa (2008), Biochem. J., 410, 213-223.
[Brito 2008] Brito, C.; Kandzia, S.; Graca, T.; Conradt, H.S.; Costa, J. Human fucosyltransferase IX: specificity towards N-linked glycoproteins and relevance of the cytoplasmic domain in intra-Golgi localization (2008), Biochimie, 90, 1279-1290.
[Maeda 2008] Maeda, T.; Nishimura, S. FRET-based direct and continuous monitoring of human fucosyltransferases activity: an efficient synthesis of versatile GDP-L-fucose derivatives from abundant D-galactose (2008), Chemistry, 14, 478-487.
[Stacke 2010] Stacke, C.; Ziegelmueller, P.; Hahn, U. Comparison of expression systems for human fucosyltransferase IX (2010), Eur. J. Cell Biol., 89, 35-38.
[Seelhorst 2013] Seelhorst, K.; Stacke, C.; Ziegelmueller, P.; Hahn, U. N-Glycosylations of human alpha1,3-fucosyltransferase IX are required for full enzyme activity (2013), Glycobiology, 23, 559-567.
[Choi 2016a] Choi, Y.H.; Kim, J.H.; Park, B.S.; Kim, B.G. Solubilization and iterative saturation mutagenesis of alpha1,3-fucosyltransferase from Helicobacter pylori to enhance its catalytic efficiency (2016), Biotechnol. Bioeng., 113, 1666-1675.
[Lee 2013] Lee, J.; Pandey, R.; Kim, D.; Sohng, J. Cloning and functional characterization of an alpha-1,3-fucosyltransferase from Bacteroides fragilis (2013), Biotechnol. Bioprocess Eng., 18, 843-849.
[Bai 2019] Bai, J.; Wu, Z.; Sugiarto, G.; Gadi, M.R.; Yu, H.; Li, Y.; Xiao, C.; Ngo, A.; Zhao, B.; Chen, X.; Guan, W. Biochemical characterization of Helicobacter pylori alpha1-3-fucosyltransferase and its application in the synthesis of fucosylated human milk oligosaccharides (2019), Carbohydr. Res., 480, 1-6 .